ARG8 (SGD:S000005500)
GO-CAM causal activity model. Organism: Saccharomyces cerevisiae S288C.

Annotated activities:
- ARG8 has N2-acetyl-L-ornithine:2-oxoglutarate 5-transaminase activity [direct assay: PMID 2199330]
- ARG8 acts in L-ornithine biosynthetic process [author statement supported by traceable reference: PMID 205532]
- ARG8 acts in L-arginine biosynthetic process [author statement supported by traceable reference: PMID 12603335]
Other statements:
- ARG8 (located in mitochondrial matrix) [direct assay: PMID 205532]
- ARG8 (located in mitochondrion) [high throughput direct assay: PMID 24769239]